MNXR120835: palmitate:holo-[(hydroxy)phthioceranic acid synthase] ligase

Reaction: hexadecanoate + H(+) + ATP = diphosphate + hexadecanoyl-AMP
Mass and charge balanced.
EC numbers: 6.2.1.57 (long-chain fatty acid adenylase/transferase FadD23)

The same reaction in each source database:
- KEGG R12396 (palmitate:holo-[(hydroxy)phthioceranic acid synthase] ligase): ATP + Hexadecanoic acid <=> Diphosphate + (Palmitoyl)adenylate
- MetaCyc RXN-17320: palmitate + ATP + H+ => (palmitoyl)adenylate + diphosphate
- Rhea 43708: hexadecanoate + ATP + H(+) = hexadecanoyl-AMP + diphosphate
- ModelSEED rxn46203: ATP + Palmitate = PPi + (hexadecanoyl)adenylate
